NCAPH2 (Homo sapiens): relations recorded in PhosphoSitePlus

NCAPH2 has its phosphorylation controlled by PLK1 [PMID 25159151, 28717250]; TTK [PMID 16565220, 17525332, 18077418, 18669648, 18691976, 19691289 and 9 more].
NCAPH2 has its state changed by PLK1 [PMID 21498573, 25159151, 28717250].